A biochemical reaction

## Equation
Lanosterol + NADPH + H+ <=> 24,25-Dihydrolanosterol + NADP+

## Compounds
* NADPH (C00005, C21H30N7O17P3)
* NADP+ (C00006, C21H29N7O17P3)
* H+ (C00080, H)
* Lanosterol (C01724, C30H50O)
* 24,25-Dihydrolanosterol (C05109, C30H52O)

## Substrate-product pairs
* NADPH / NADP+ (RC00001)
* Lanosterol / 24,25-Dihydrolanosterol (RC00522)

## Pathways
* Steroid biosynthesis (map00100)

The reaction described above: lanosterol delta24-reductase
KEGG reaction R03689

## Enzymes
* Delta24-sterol reductase (EC 1.3.1.72)

## Orthologs
* Delta24-sterol reductase (DHCR24, DWF1, K09828): human DHCR24; Arabidopsis DWF1

## Cross-references
* RHEA: 33922
